Reaction: D-Glyceraldehyde 3-phosphate + H2O + 2 Oxidized benzyl viologen <-> 2 H+ + 3-Phospho-D-glycerate + 2 Reduced benzyl viologen (SABIO-RK)

Pyrococcus furiosus: glyceraldehyde-3-phosphate dehydrogenase (ferredoxin) (EC 1.2.7.6).
  - H2O + Oxidized benzyl viologen + D-Glyceraldehyde 3-phosphate => 3-Phospho-D-glycerate + H+ + Reduced benzyl viologen; rate law Michaelis-Menten; pH 8.4, 70 °C; concentration(Oxidized benzyl viologen) 1e-05 to 0.005 M, Vmax 0.005167 mol s^-1 g^-1, Km(Oxidized benzyl viologen) 0.00043 M, concentration(D-Glyceraldehyde 3-phosphate) 0.0004 M
Pyrococcus furiosus: glyceraldehyde-3-phosphate dehydrogenase (ferredoxin) (EC 1.2.7.6), gor (Q8U3K2). Source: Glyceraldehyde-3-phosphate ferredoxin oxidoreductase, a novel tungsten-containing enzyme with a potential glycolytic role in the hyperthermophilic archaeon Pyrococcus furiosus (PMID 7721730).
  - Oxidized benzyl viologen + H2O + D-Glyceraldehyde 3-phosphate => Reduced benzyl viologen + H+ + 3-Phospho-D-glycerate; rate law Michaelis-Menten; pH 8.4, 70 °C; concentration(Oxidized benzyl viologen) 0.003 M, concentration(D-Glyceraldehyde 3-phosphate) 1e-05 to 0.0005 M, Km(D-Glyceraldehyde 3-phosphate) 3e-05 M, Vmax 0.005833 mol s^-1 g^-1